Reduced, feeding 1 leads to Reduced, survival
Key event relationship 596, AOP-Wiki
Upstream event: Reduced, feeding 1
Downstream event: Reduced, survival

Part of:
- Sodium channel inhibition leading to reduced survival (AOP 91)